propyl butanoate (cpd41619) in ModelSEED biochemistry

formula C7H14O2, charge 0; SMILES CCCOC(=O)CCC; InChIKey HUAZGNHGCJGYNP-UHFFFAOYSA-N

Synonyms: 1-Propyl butyrate; Butanoic acid, propyl ester; Butyric acid, propyl ester; Propyl ester of butanoic acid; Propyl n-butyrate; n-Propanol butyrate; n-butyric acid n-propyl ester; n-propyl butyrate

ChEBI 89719

Formed in:
- NADPH + O2 + H+ + heptan-4-one => H2O + NADP + propyl butanoate (rxn53775)
- Butyryl-CoA + Optal <=> CoA + propyl butanoate (rxn55871)